Pathway: ppGpp biosynthesis
Organism: Escherichia coli (strain K12 / MC4100 / BW2952)

Class: Purine metabolism

Sub-pathway: ppGpp from GTP
Step 2 of 2: Guanosine-5'-triphosphate,3'-diphosphate pyrophosphatase, gene gppA (BWG_3462), UniProt C4ZZ47, EC 3.6.1.40
  guanosine 3'-diphosphate 5'-triphosphate + H2O = guanosine 3',5'-bis(diphosphate) + phosphate + H(+) [RHEA:13073]
  Evidence for the pathway: by sequence model
